Organism: Homo sapiens
Source: CORUM
Purification: coimmunoprecipitation; cross-linking study; western blot
Reference: PMID 9224770

Subunits (2):
- SCAMP1 (secretory carrier membrane protein 1): Secretory carrier-associated membrane protein 1
- SCAMP2 (secretory carrier membrane protein 2): Secretory carrier-associated membrane protein 2

Complex: SCAMP1-SCAMP2 complex
Functions: post-Golgi vesicle-mediated transport; protein transport; vesicle-mediated transport; protein transporter activity
